MNXR121619: reaction in the MetaNetX namespace

Reaction: S-adenosyl-L-homocysteine (MNXM1102167) + H(+) (MNXM1) + neoglucobrassicin (MNXM732209) = S-adenosyl-L-methionine (MNXM1363767) + 1-hydroxyglucobrassicin (MNXM164039)
Mass and charge balanced.
Compounds:
- S-adenosyl-L-homocysteine (MNXM1102167; chebi:57856), C14H20N6O5S, charge 0, SMILES NC1=NC=NC2=C1N=CN2[C@@H]1O[C@H](CSCC[C@H]([NH3+])C(=O)[O-])[C@@H](O)[C@H]1O
- H(+) (MNXM1; mnx:PROTON), H, charge 1, SMILES [H+]
- neoglucobrassicin (MNXM732209; metacycM:1-METHOXY-3-INDOLYLMETHYL-GLUCOSINOLATE), C17H21N2O10S2, charge -1, SMILES CON1C=C(C/C(=N/OS(=O)(=O)[O-])S[C@@H]2O[C@H](CO)[C@@H](O)[C@H](O)[C@H]2O)C2=C1C=CC=C2
- S-adenosyl-L-methionine (MNXM1363767; chebi:59789), C15H23N6O5S, charge 1, SMILES C[S+](CC[C@H]([NH3+])C(=O)[O-])C[C@H]1O[C@@H](N2C=NC3=C2N=CN=C3N)[C@H](O)[C@@H]1O
- 1-hydroxyglucobrassicin (MNXM164039; metacycM:CPD-19470), C16H19N2O10S2, charge -1, SMILES O=S(=O)([O-])O/N=C(/CC1=CN(O)C2=C1C=CC=C2)S[C@@H]1O[C@H](CO)[C@@H](O)[C@H](O)[C@H]1O
EC numbers: 2.1.1

The same reaction in each source database:
- MetaCyc RXN-2161: S-adenosyl-L-methionine + 1-hydroxyglucobrassicin => neoglucobrassicin + S-adenosyl-L-homocysteine + H+
- ModelSEED rxn48396: S-Adenosyl-L-methionine + 1-hydroxyglucobrassicin = S-Adenosyl-homocysteine + H+ + Neoglucobrassicin
